# HCMV TNF alpha-like receptor UL144
KEGG ortholog K21047
Symbol: UL144

[Functional classification]
  KEGG Orthology (KO) > Brite Hierarchies > Viral protein families > Viral proteins
  Viral proteins > dsDNA viruses > Human cytomegalovirus (Human herpesvirus 5)

[References]
  Poole E et al. The UL144 gene product of human cytomegalovirus activates NFkappaB via a TRAF6-dependent mechanism. EMBO J 25:4390-9 (2006) doi:10.1038/sj.emboj.7601287
